2-Hydroxyethylphosphonate + CTP <=> Cytidine 5'-{[hydroxy(2-hydroxyethyl)phosphonoyl]phosphate} + Diphosphate
KEGG reaction R12498

[Equation]
2-Hydroxyethylphosphonate + CTP <=> Cytidine 5'-{[hydroxy(2-hydroxyethyl)phosphonoyl]phosphate} + Diphosphate

[Compounds]
Diphosphate (C00013, H4P2O7)
CTP (C00063, C9H16N3O14P3)
2-Hydroxyethylphosphonate (C06451, C2H7O4P)
Cytidine 5'-{[hydroxy(2-hydroxyethyl)phosphonoyl]phosphate} (C22216, C11H19N3O11P2)

[Substrate-product pairs]
2-Hydroxyethylphosphonate / Cytidine 5'-{[hydroxy(2-hydroxyethyl)phosphonoyl]phosphate} (RC00002)

[Pathways]
Biosynthesis of various antibiotics (map00998)
Metabolic pathways (map01100)
Biosynthesis of secondary metabolites (map01110)

[Modules]
Fosfomycin biosynthesis, phosphoenolpyruvate => fosfomycin (M00903)

[Enzymes]
2-hydroxyethylphosphonate cytidylyltransferase (EC 2.7.7.104)

[Orthologs]
phosphoenolpyruvate phosphomutase / 2-hydroxyethylphosphonate cytidylyltransferase (fom1, K23999)

[Comment]
cytidylyltransferase

[Cross-references]
RHEA: 63423

[References]
McLaughlin MI and van der Donk WA. Stereospecific Radical-Mediated B12-Dependent Methyl Transfer by the Fosfomycin Biosynthesis Enzyme Fom3. Biochemistry 57:4967-4971 (2018) PMID:29969250
